3,4,5,4'-tetramethoxystilbene
Homo sapiens, Comparative Toxicogenomics Database, MeSH C482492

3,4,5,4'-tetramethoxystilbene affects the expression of mRNA:
- AREG, BCL2L11, BIRC3, C2CD4B, C2orf66, CCDC190, CCL20, CD274, CDKN3, CHSY3, CREB5, CSNK1G1, CXCL1, CXCL8, CYP1A1, CYP1B1, DUSP8, EGR1, ELOA3P, ERRFI1, GEM, H2BC9, HBEGF, ITGB8, KITLG, LIMD1-AS1, MIR31, MMP10, MPZL2, MSMO1, MVK, NEDD9, PDK4, PGM5P2, PLA2G4C, PLAU, RAB23, SCARNA4, SELE, SLC17A5, SLC41A2, SNORA14A, SPHK1, SPRY4, TIFA, TMEM217, TNFAIP3, TNFRSF9, TNFSF15, TRHDE-AS1, TRPC4, VCAM1 (PMID 26428916)
- BAX, BCL2 (PMID 15668717)

3,4,5,4'-tetramethoxystilbene results in increased expression of mRNA:
- APAF1, BAX, FAS, FASLG, NGFR, TNF, TNFRSF10A, TNFRSF21, TP53 (PMID 22687606)
- BAD, BAK1, BIK, BOK, PMAIP1 (PMID 24055891)
- CYP1A1, CYP1A2 (PMID 28279696)
- CYP2B6 (PMID 30394306)

3,4,5,4'-tetramethoxystilbene results in decreased expression of mRNA:
- BCL2, BCL2L10, BIRC2, CYP1A1, CYP1B1, TRAF1 (PMID 22687606)
- BAG1, BCL2L1 (PMID 24055891)

3,4,5,4'-tetramethoxystilbene results in increased activity of protein:
- CASP3, CASP7, CASP9 (PMID 24055891)
- AHR (PMID 28279696)

3,4,5,4'-tetramethoxystilbene results in decreased expression of protein:
- BCL2, BIRC5 (PMID 23770989)
- CYP1A1, CYP1B1 (PMID 22687606)

3,4,5,4'-tetramethoxystilbene results in decreased phosphorylation of protein:
- MTOR, PTK2, RPS6KB1, SRC (PMID 23770989)

3,4,5,4'-tetramethoxystilbene results in increased expression of protein modified form:
- CASP3, CASP9, PARP1 (PMID 23770989)

3,4,5,4'-tetramethoxystilbene affects the expression of protein:
- BAX, TP53 (PMID 15668717)

3,4,5,4'-tetramethoxystilbene results in increased expression of protein:
- BAX (PMID 24055891)
- CYP1A2 (PMID 28279696)

3,4,5,4'-tetramethoxystilbene results in decreased activity of protein:
- KDR (PMID 23770989)

3,4,5,4'-tetramethoxystilbene results in increased cleavage of protein:
- PARP1 (PMID 24055891)

3,4,5,4'-tetramethoxystilbene results in decreased susceptibility to protein:
- VEGFA (PMID 23770989)

Interactions in context:
- 3,4,5,4'-tetramethoxystilbene inhibits the reaction [Tetrachlorodibenzodioxin results in increased activity of AHR protein] (PMID 28279696)
- 3,4,5,4'-tetramethoxystilbene affects the expression of and affects the phosphorylation of BCL2 protein (PMID 15668717)
- CYP1A1 protein results in increased metabolism of 3,4,5,4'-tetramethoxystilbene (PMID 28049037)
- 3,4,5,4'-tetramethoxystilbene inhibits the reaction [VEGFA protein results in increased phosphorylation of KDR protein] (PMID 23770989)

Effects on cell and tissue processes:
- 3,4,5,4'-tetramethoxystilbene results in increased activation of cysteine-type endopeptidase activity involved in apoptotic process, in Hep G2 Cells (PMID 31170421)
- 3,4,5,4'-tetramethoxystilbene results in increased apoptotic process, in Colon, Cell Line, Tumor (PMID 24055891)
- 3,4,5,4'-tetramethoxystilbene results in decreased cell population proliferation, in Colon, Cell Line, Tumor (PMID 24055891)
- 3,4,5,4'-tetramethoxystilbene inhibits the reaction [VEGFA protein affects positive regulation of angiogenesis], in Human Umbilical Vein Endothelial Cells, Cells, Cultured (PMID 23770989)
- 3,4,5,4'-tetramethoxystilbene inhibits the reaction [VEGFA protein affects positive regulation of angiogenesis], in Blood Vessels (PMID 23770989)
- 3,4,5,4'-tetramethoxystilbene affects positive regulation of apoptotic process, in Human Umbilical Vein Endothelial Cells, Cells, Cultured (PMID 23770989)
- 3,4,5,4'-tetramethoxystilbene inhibits the reaction [VEGFA protein affects positive regulation of cell migration], in Human Umbilical Vein Endothelial Cells, Cells, Cultured (PMID 23770989)
- 3,4,5,4'-tetramethoxystilbene inhibits the reaction [VEGFA protein affects positive regulation of cell population proliferation], in Human Umbilical Vein Endothelial Cells, Cells, Cultured (PMID 23770989)
- 3,4,5,4'-tetramethoxystilbene metabolite results in decreased positive regulation of cell population proliferation, in Ovary, Cell Line, Tumor (PMID 28049037)
- 3,4,5,4'-tetramethoxystilbene results in decreased positive regulation of cell population proliferation, in Ovary, Cell Line, Tumor (PMID 28049037)
- 3,4,5,4'-tetramethoxystilbene affects vascular endothelial growth factor receptor-2 signaling pathway, in Human Umbilical Vein Endothelial Cells, Cells, Cultured (PMID 23770989)
